Organism: Sorangium cellulosum (strain So ce56) (Polyangium cellulosum (strain So ce56))

Sub-pathway: beta-alanine from L-aspartate
Step 1 of 1: Aspartate 1-decarboxylase, gene panD (sce0938), UniProt A9EUF9, EC 4.1.1.11
  L-aspartate + H(+) = beta-alanine + CO2 [RHEA:19497]
  Cofactors: pyruvate
  Location: Cytoplasm
  Evidence for the pathway: by sequence model

Sub-pathway: (R)-pantothenate from (R)-pantoate and beta-alanine
Step 1 of 1: Pantothenate synthetase, gene panC (sce0835), UniProt A9ETA6, EC 6.3.2.1
  (R)-pantoate + beta-alanine + ATP = (R)-pantothenate + AMP + diphosphate + H(+) [RHEA:10912]
  Location: Cytoplasm
  Evidence for the pathway: by sequence model

Pathway: (R)-pantothenate biosynthesis (cofactor biosynthesis) in Sorangium cellulosum (strain So ce56) (Polyangium cellulosum (strain So ce56)).
